An enzyme

## Reaction
  (3S)-citryl-CoA = acetyl-CoA + oxaloacetate

## Reactions in KEGG
  (3S)-Citryl-CoA <=> Acetyl-CoA + Oxaloacetate (R00354)

## Substrates
  (3S)-citryl-CoA

## Products
  acetyl-CoA; oxaloacetate

## Pathways
  Carbon fixation pathways in prokaryotes (map00720)
  Metabolic pathways (map01100)
  Microbial metabolism in diverse environments (map01120)

Name of this enzyme: citryl-CoA lyase
EC 4.1.3.34
Class: Lyases > Carbon-carbon lyases > Oxo-acid-lyases
Systematic name: (3S)-citryl-CoA oxaloacetate-lyase (acetyl-CoA-forming)
Also called: (3S)-citryl-CoA oxaloacetate-lyase

## Comment
  The enzyme is a component of EC 4.1.3.6 {[citrate (pro-3S)-lyase]}and EC 2.3.3.8 [ATP citrate synthase]. Also acts on (3S)-citryl thioacyl-carrier protein.

## Orthologs
  citrate lyase subunit beta / citryl-CoA lyase (citE, K01644): E. coli citE
  citryl-CoA lyase (ccl, K15234)

## History
  EC 4.1.3.34 created 1984, modified 1986

## References
  Dimroth P et al. Characterization of the isolated transferase subunit of citrate lyase as a CoA-Transferase. Evidence against a covalent enzyme-substrate intermediate. Eur J Biochem 80:479-88 (1977) PMID:336371
  Lill U et al. Isolation of enzymically active fragments formed by limited proteolysis of ATP citrate lyase. Eur J Biochem 125:645-50 (1982) PMID:6749502
